ZNF444 protein (gene ZNF444, UniProt A7Z091, BMDBP02447)

Organism: Bos taurus
Type: enzyme
General function: Involved in transcription factor activity

Associated metabolites
Zinc